MNXR186542: reaction in the MetaNetX namespace

Reaction: Bmp1-monobromopyrrole-2-carboxylate (MNXM1101034) + FAD (MNXM1364149) + 2 H2O (WATER) = Bmp1-pyrrole-2-carboxylate (MNXM1101105) + FADH2 (MNXM1105762) + 3 H(+) (MNXM1) + O2 (MNXM735438) + bromide (MNXM740736)
Mass and charge balanced.

The same reaction in each source database:
- ModelSEED rxn45851: O2 + H+ + HBr + FADH2 + Bmp1-pyrrole-2-carboxylate = 2 H2O + FAD + Bmp1-monobromopyrrole-2-carboxylate
